KMT2A (Homo sapiens): relations recorded in PhosphoSitePlus

KMT2A has its phosphorylation controlled by ATR [PMID 19276368, 20818375, 23911959].